# RafR - Enterobacteriales

Organism: Enterobacteriales
Source: RegPrecise 3
Regulator type: Transcription factor
Regulation mode: repressor
Genomes: Yersinia pestis KIM (1 genes); Erwinia carotovora subsp. atroseptica SCRI1043 (2 genes); Klebsiella pneumoniae subsp. pneumoniae MGH 78578 (2 genes); Enterobacter sp. 638 (2 genes)
Most common sites: GATCCGAAACGTTTCGGATT, AAATCTAAACGTTTCGGATG, TTTCTTAAACGTTTAAGTTG, TCACTTAAACGTTTAAGTTT, GATCCGAAACGTTTTGGTTG, CATCCGAAACGTTTCGGATC

Regulated gene orthologs, most conserved first:
- rafA (Alpha-galactosidase (EC 3.2.1.22)): 3 of 4 genomes (ECA0754, KPN_04203, Ent638_4077)
- rafY (Raffinose permease): 3 of 4 genomes (ECA0753, KPN_04204, Ent638_4076)
- rafR (Transcriptional regulator for raffinose and alpha-galactoside utilization, LacI family): 1 of 4 genomes (y2579)

Biological process: Raffinose utilization
Effector: Raffinose
Regulator family: LacI
